# CCDC184
Organism: Homo sapiens
Identifier: Q52MB2
Protein name: Coiled-coil domain-containing protein 184

Regulation collected from pathway and interaction resources:
1. Binding partners, no direction known: GPANK1 [HuRI, IntAct; PMID 25416956, 32296183]; PBLD [HuRI, IntAct; PMID 25416956, 32296183]; PIN1 [HuRI, IntAct; PMID 25416956, 32296183]; RPL9P7 [HuRI, IntAct; PMID 25416956, 32296183]; STX11 [HuRI, IntAct; PMID 25416956, 32296183]; TRAF5 [HuRI, IntAct; PMID 25416956, 32296183]

Intercellular roles and location: intracellular